PPARG (Homo sapiens): relations recorded in Comparative Toxicogenomics Database (part 1 of 2)
Pathway Commons computed the links between genes from records about chemicals. Many just mean that two genes share a chemical or a treatment in the cited papers.

PPARG catalyses a step that precedes the step catalysed by ABCA1 [PMID 12044893, 16946405, 20372816]; ABCG1 [PMID 12044893, 16946405, 20372816]; AGT [PMID 16527820, 17666345]; APOA1 [PMID 12044893, 12531903, 16946405, 20056921, 20079722, 20372816]; CES1 [PMID 8049197, 11015575, 12044893, 12773168, 16946405, 20372816]; CYP11A1 [PMID 10888668, 11226075, 12044893, 16054388, 16199348, 16946405 and 2 more]; CYP1A1 [PMID 10874126]; CYP26A1 [PMID 12091498, 17460545, 25492813]; CYP27A1 [PMID 8078928, 8443234, 8496670, 9215552, 9660774, 11408283 and 11 more]; CYP2C8 [PMID 10874126]; CYP2C9 [PMID 10874126]; CYP3A4 [PMID 10874126, 12044893, 16946405, 20372816]; CYP46A1 [PMID 12044893, 14640697, 16946405, 19286353, 20372816]; CYP7A1 [PMID 1175606, 7925343, 11013305, 12044893, 12700418, 15696852 and 2 more]; F2 [PMID 2030746, 26670611, 35288162]; FGFR4 [PMID 12044893, 15750181, 16946405, 20372816]; GJA1 [PMID 17687502, 26670611]; GSR [PMID 1901343, 32623698]; IFNG [PMID 16527820, 28242320, 34352350]; IL1B [PMID 22108328]; INS [PMID 16527820, 20960276, 26364587, 26670611]; LCAT [PMID 4847537, 12044893, 16946405, 20372816]; LDHB [PMID 23437403, 32623698]; LDLR [PMID 12107554, 20079722]; MPO [PMID 16527820, 34085520].
PPARG catalyses a step that precedes the step catalysed by NNT [PMID 23504317, 32623698]; NOS3 [PMID 16527820, 20562903]; NPC1 [PMID 12044893, 16174794, 16946405, 20372816]; NR1I3 [PMID 32428594, 32623698]; OAS1 [PMID 15732009, 26670611]; PANX1 [PMID 19213873, 26670611]; PC [PMID 23504317, 32623698]; SOD1 [PMID 29419416, 32623698]; TMEM97 [PMID 12044893, 16946405, 18070364, 20372816]; TNF [PMID 16527820, 32613688].
PPARG changes the state of ADIPOQ [PMID 24802182, 32623698]; AGER [PMID 19833897, 32623698]; AKR1C3 [PMID 32588086]; ALB [PMID 16313995, 16569428, 16608438, 17184834, 17217919, 32623698]; AMBP [PMID 16461020]; ANGPT2 [PMID 17170094]; APLN [PMID 28111160]; APOA1 [PMID 20079722]; APOA2 [PMID 8668150]; APOB [PMID 19489629, 32623698]; APOD [PMID 28182653]; APOE [PMID 24802182, 32623698]; APP [PMID 17199430, 19476501]; AREG [PMID 17763283]; ATG12 [PMID 28978663]; ATG5 [PMID 28978663]; ATP5PF [PMID 15949477, 22108328]; AZGP1 [PMID 24802182, 32623698]; BAX [PMID 16242776]; BCL2 [PMID 17136320, 22108328]; BID [PMID 12388107, 15126337, 16527820, 18098270, 19464277, 19587355 and 3 more]; BTG2 [PMID 16782888]; C1R [PMID 24802182, 32623698]; C1S [PMID 24802182, 32623698]; CALU [PMID 24802182, 32623698].
PPARG changes the state of CAMK2G [PMID 17431504]; CASP1 [PMID 27783111, 32623698, 35607288, 35961541]; CASP3 [PMID 10222263, 12044893, 15126337, 15703382, 16135400, 16242776 and 33 more]; CASP7 [PMID 10222263, 16166294, 16527820]; CASP8 [PMID 16135400, 16242776, 18098270]; CASP9 [PMID 16166294, 16826196, 17387344, 17701358, 30431688, 32623698]; CCK [PMID 26670611]; CCL2 [PMID 16600694, 17665966, 19158351, 22036992, 23329836, 32613381 and 1 more]; CCL5 [PMID 13678430, 16527820]; CCNA2 [PMID 12012012]; CCNE1 [PMID 16765349, 16766008]; CCNH [PMID 16935935]; CD1D [PMID 17392484]; CDK2 [PMID 12012012, 16765349, 16766008]; CDKN1B [PMID 14618613]; CEACAM1 [PMID 19924377, 32623698]; CEBPA [PMID 16226872, 16325577, 16608438, 24376792, 32623698]; CEBPB [PMID 16352814, 17656649, 19690170, 24376792, 32623698]; CEBPD [PMID 24376792, 32623698]; CEBPE [PMID 17431504]; CES1 [PMID 16282638, 20079722]; CFL1 [PMID 24802182, 32623698]; CHD2 [PMID 29042441, 32623698]; CLEC4E [PMID 12044893, 16946405, 20372816, 26296894]; COL1A1 [PMID 24802182, 32623698].
PPARG changes the state of COL1A2 [PMID 24802182, 32623698]; COL3A1 [PMID 24802182, 32623698]; COL4A2 [PMID 24802182, 32623698]; COL5A1 [PMID 24802182, 32623698]; COL6A1 [PMID 24802182, 32623698]; COL6A2 [PMID 24802182, 32623698]; CRABP2 [PMID 15958702, 16919229, 16979656, 17387344]; CREBBP [PMID 16417649, 16757381, 17307735]; CRIPTO [PMID 16954206]; CRIPTO3 [PMID 16954206]; CTSL [PMID 24802182, 32623698]; CXCL10 [PMID 13678430, 16527820]; CXCL12 [PMID 17656649]; CXCL16 [PMID 16142401]; CXCL5 [PMID 32613381, 32623698]; CXCL8 [PMID 17235257, 17665966, 17763283, 18485432, 21682256, 32623698 and 1 more]; CYCS [PMID 10222263, 10356289, 10358093, 16527820]; CYP26A1 [PMID 21906690]; CYP26B1 [PMID 21906690]; CYP26C1 [PMID 21906690]; CYP7A1 [PMID 30709899]; DAXX [PMID 14505347, 19690170, 32623698]; DFFA [PMID 17701358, 17960384]; DPYSL2 [PMID 17229153]; DRD2 [PMID 26655721].
PPARG changes the state of EDN1 [PMID 24376792, 32623698]; ELANE [PMID 20079722, 25920576]; ENO1 [PMID 24802182, 32623698]; ENO2 [PMID 24802182, 32623698]; EP300 [PMID 25192544, 32623698]; ERBB2 [PMID 18655187, 32623698]; FN1 [PMID 16320596, 21829520, 24802182, 32623698]; FOLR2 [PMID 16740727]; FOS [PMID 30709899]; GCG [PMID 838844, 26670611, 32623698]; GDNF [PMID 16849523]; GH1 [PMID 838844, 1890151, 26670611, 32623698]; GHRL [PMID 28834253, 32623698]; GPT [PMID 32623698, 37586544]; GSDMD [PMID 32623698, 35607288]; GSN [PMID 24802182, 32623698]; GUCY1A1 [PMID 16527820]; GUCY1B1 [PMID 16527820]; H3-4 [PMID 15959780]; H4C1 [PMID 17079450]; H4C11 [PMID 17079450]; H4C12 [PMID 17079450]; H4C13 [PMID 17079450]; H4C14 [PMID 17079450]; H4C15 [PMID 17079450].
PPARG changes the state of H4C16 [PMID 17079450]; H4C2 [PMID 17079450]; H4C3 [PMID 17079450]; H4C4 [PMID 17079450]; H4C5 [PMID 17079450]; H4C6 [PMID 17079450]; H4C8 [PMID 17079450]; H4C9 [PMID 17079450]; HAS2 [PMID 17307735]; HBB [PMID 25679220, 28911973, 32623698]; HGF [PMID 11223164, 17170094]; HIBCH [PMID 24802182, 32623698]; HIF1A [PMID 25192544, 32623698]; HMGB1 [PMID 19833897, 32623698]; HNF4A [PMID 17992261, 30709899, 32623698]; HP [PMID 24802182, 32623698]; HPRT1 [PMID 16527820, 22303861, 28454271]; HSP90AA1 [PMID 18655187, 32623698]; HSP90B1 [PMID 24802182, 32623698]; HSPB1 [PMID 24802182, 32623698]; ICAM1 [PMID 15304054, 32623698]; IDO1 [PMID 16527820, 16834326]; IFNG [PMID 11970994, 13678430, 16527820, 16872382]; IGF2 [PMID 16680587]; IGF2R [PMID 16680587].
PPARG changes the state of IL10 [PMID 13678430, 16527820, 16872382, 17209053]; IL12A [PMID 17118196]; IL12B [PMID 17118196]; IL18 [PMID 32623698, 34212273, 35607288]; IL1B [PMID 19861503, 26341651, 26892147, 30031708, 30802477, 31838053 and 5 more]; IL2 [PMID 12421932, 22108328, 22429591]; IL4 [PMID 16872382]; IL5 [PMID 13678430, 16527820]; IL6 [PMID 14766238, 15304054, 15528032, 17665966, 17763283, 21682256 and 10 more]; INS [PMID 838844, 9032110, 10430617, 10967106, 15153144, 15531508 and 24 more]; IRF1 [PMID 16530516]; IRS1 [PMID 10430617, 32623698]; ITGAV [PMID 11369141, 11718225]; ITGB1 [PMID 11369141, 11718225]; JUN [PMID 19833897, 28478229, 30709899, 32623698]; KCNMA1 [PMID 21413024, 32623698]; KCNMB1 [PMID 21413024, 32623698]; LCN1 [PMID 16461020]; LCN2 [PMID 16671099]; MAFA [PMID 32623698]; MAP3K5 [PMID 14505347, 32623698]; MAPT [PMID 16417947, 26655721]; MED1 [PMID 17307735]; MIR223 [PMID 16325577]; MMP1 [PMID 32623698].
PPARG changes the state of MMP2 [PMID 11929863, 17561096, 21274875, 22108328, 24374174, 26179980 and 1 more]; MMP9 [PMID 28478229, 32623698]; MT1A [PMID 10548558, 16527820]; MTOR [PMID 32623698]; NAMPT [PMID 23536823, 32623698]; NCOA1 [PMID 15578590]; NCOA2 [PMID 15578590]; NCOA3 [PMID 15578590, 16456540, 17307735]; NCOR1 [PMID 32623698, 33930463]; NFIA [PMID 16325577]; NOS2 [PMID 17306764]; NPHS1 [PMID 12660332]; NPM1 [PMID 17318229]; NR1I3 [PMID 12044893, 16051528, 16946405, 20372816, 31312845]; NR2F1 [PMID 17992261, 32623698]; NR4A1 [PMID 14592536]; NR6A1 [PMID 16954206]; OBP2A [PMID 16461020]; PAIP2 [PMID 12820898, 32623698]; PARP1 [PMID 10811113, 14519626, 15126337, 16024610, 16168621, 16527820 and 9 more]; PAX3 [PMID 17229153]; PCNA [PMID 16055921]; PDK4 [PMID 16757381]; PEBP1 [PMID 24802182, 32623698]; PIK3R1 [PMID 10430617, 32623698].
PPARG changes the state of PKM [PMID 23086999, 32623698]; PML [PMID 12130515, 16935935, 28130038]; POU2F1 [PMID 16352814]; PPARA [PMID 11779144, 12044893, 16946405, 20372816]; PPARGC1A [PMID 32623698, 35445903]; PPP2CA [PMID 16206244]; PRAME [PMID 16179254]; PRMT1 [PMID 16782888]; PRNP [PMID 19697239, 22108328]; PSMB5 [PMID 24802182, 32623698]; PTGDS [PMID 16461020, 22043816, 24802182, 32623698]; PTK2 [PMID 9388267, 9706149, 9755104, 10811113, 10828028, 11369141 and 58 more]; RARA [PMID 1318502, 12130515, 14592536, 15171703, 15578590, 16055921 and 13 more]; RARB [PMID 15958702, 15959780, 16740727, 17079450, 17387344, 31195007]; RARG [PMID 1318502, 9144408, 12504905, 15615532, 16417947, 16740727 and 7 more]; RB1 [PMID 16226872]; RBL2 [PMID 16206244]; RBP1 [PMID 17079450]; RBP4 [PMID 16461020]; RELA [PMID 19833897, 28478229, 32623698, 33930463]; RORB [PMID 31195007]; RXRA [PMID 11779144, 12044893, 14592536, 15171703, 16757381, 16946405 and 9 more]; RXRB [PMID 15958702, 23843199]; RXRG [PMID 23843199]; S100A12 [PMID 19833897, 32623698].
PPARG changes the state of S100A8 [PMID 19833897, 32623698]; S100A9 [PMID 24802182, 32623698]; SCN2A [PMID 26655721]; SELE [PMID 15304054, 32623698]; SERPINE1 [PMID 16320596, 32623698]; SERPINF1 [PMID 24802182, 32623698]; SHBG [PMID 17992261, 32623698]; SIN3A [PMID 16782888]; SIRT1 [PMID 24451382, 32623698]; SLC2A5 [PMID 12820898, 32623698]; SLCO1A2 [PMID 22474172]; SNAP25 [PMID 26655721]; SOD1 [PMID 12626432, 32623698]; SOD2 [PMID 17309078, 24802182, 32623698]; SP1 [PMID 16740727, 16757381, 17307735]; SPI1 [PMID 16352814]; SPTAN1 [PMID 16826196]; SREBF1 [PMID 12044893, 16946405, 20079722, 20372816, 27324795, 30140005]; SREBF2 [PMID 12044893, 16946405, 20372816, 27324795]; SRI [PMID 32623698, 33930463]; STAT1 [PMID 32917723]; STAT6 [PMID 32917723]; TAGLN [PMID 24802182, 32623698]; TAS1R1 [PMID 32623698, 33992720]; TAS1R2 [PMID 32623698, 33992720].
PPARG changes the state of TAS1R3 [PMID 32623698, 33992720]; TCF19 [PMID 29042441, 32623698]; TFAP2A [PMID 17229153, 17318229]; TGFA [PMID 16473924]; TGFB1 [PMID 17098229, 17199790, 32623698]; TGFB2 [PMID 15970678, 16473924]; THRB [PMID 31566444]; TIMP1 [PMID 24802182, 32623698]; TK1 [PMID 16527820, 22303861, 28454271]; TNF [PMID 11726202, 13678430, 16527820, 26341651, 30031708, 30802477 and 6 more]; TNFRSF11B [PMID 19924377, 32623698]; TP53 [PMID 15674351, 17136320, 22108328, 22886373]; TUBB3 [PMID 26655721]; TXN [PMID 24802182, 32623698]; UCHL3 [PMID 24802182, 32623698]; VCAM1 [PMID 15304054, 32623698]; VDR [PMID 12044893, 16051528, 16946405, 20372816, 22474172]; VEGFA [PMID 12147617, 16096774, 16116481, 17170094, 19910455, 32623698]; VIM [PMID 24802182, 32623698]; XAF1 [PMID 16530516]; XBP1 [PMID 31022492, 32623698]; XRCC5 [PMID 22926048, 32623698]; XRCC6 [PMID 22926048, 32623698]; YY1 [PMID 32623698, 35445903]; ZMYND8 [PMID 26655721].
PPARG controls consumption of Thyroxine [PMID 19036883]; desmosterol [PMID 12044893, 16946405, 20372816]; ethanol [PMID 16527820, 22108328].
PPARG controls expression of ABCA1 [PMID 12595494, 23041272]; ABCG1 [PMID 22124178, 23041272]; ABHD3 [PMID 16197558]; ACAA1 [PMID 16197558]; ACAA2 [PMID 16197558]; ACADM [PMID 16197558]; ACADVL [PMID 16197558]; ACSL1 [PMID 16197558]; ACSM3 [PMID 16197558]; AGER [PMID 20372816]; AKR1B10 [PMID 27417252]; AKR1C1 [PMID 16197558]; AKR1C2 [PMID 16197558]; ALCAM [PMID 34995009]; ALDH1A2; ANG [PMID 16197558]; ANGPTL4 [PMID 16197558, 19710929, 19934321, 28962521, 29729928]; APOL1 [PMID 16197558]; APOM [PMID 16197558]; AQP3 [PMID 16197558, 25766885]; AR [PMID 25669987]; ARG1 [PMID 32917723]; ARHGEF2 [PMID 16197558]; ATF7IP2 [PMID 16197558]; BCL6 [PMID 16197558].
PPARG controls expression of BDH1 [PMID 16197558]; BHMT [PMID 16197558]; BLVRB [PMID 16197558]; CAT [PMID 16197558]; CCL14 [PMID 16197558]; CCL15 [PMID 16197558]; CCL20 [PMID 16197558]; CCN2 [PMID 17965732]; CCR2 [PMID 15781755]; CD36 [PMID 16380219, 17458857, 22124178, 26643070, 27358406, 31778932 and 1 more]; CDH1 [PMID 16197558, 34995009]; CDKN1A [PMID 16091736]; CDKN1B [PMID 11034103, 14618613, 16112107]; CEBPD [PMID 16197558]; CHMP5 [PMID 16197558]; CIDEC [PMID 16197558]; CITED2 [PMID 16197558]; CMPK2; COBLL1 [PMID 16197558]; COL1A1 [PMID 17030193]; COPA [PMID 16197558]; CSTB [PMID 16197558]; CTSC [PMID 16197558]; CYB5R3 [PMID 16197558]; CYP1A2 [PMID 16197558].
PPARG controls expression of CYP27A1 [PMID 23041272]; DHRS2 [PMID 35734227]; DKK1 [PMID 16197558]; DLC1 [PMID 16197558]; DOK4 [PMID 16197558]; EEIG1 [PMID 16197558]; EFNA1 [PMID 16197558]; ELF5 [PMID 16197558]; ENG [PMID 34995009]; EPAS1 [PMID 16197558]; FABP1 [PMID 16197558, 18665581]; FABP4 [PMID 10425206, 15273253, 18665581, 19115207, 20101261, 31778932]; FAM13A [PMID 16197558]; FASN; FGA [PMID 35734227]; FLNB [PMID 16197558]; FN1 [PMID 15908479]; FOXO1 [PMID 16197558]; GALNT2 [PMID 16197558]; GCN1 [PMID 16197558]; GDF15 [PMID 35734227]; GH1 [PMID 35734227]; GK [PMID 16197558]; GK3 [PMID 16197558]; GPX3 [PMID 16197558].
PPARG controls expression of GRAMD2B [PMID 16197558]; HADHA [PMID 16197558]; HAMP [PMID 16197558]; HCAR3 [PMID 16197558]; HGF [PMID 29408570]; HIF1A [PMID 32917723]; HMGCR [PMID 12044893]; HMGCS1 [PMID 12044893]; HMGCS2 [PMID 16197558]; HMOX1 [PMID 16197558]; HNF1B [PMID 32623698]; HNRNPA0 [PMID 35734227]; HPN [PMID 16197558]; HSD3B1 [PMID 28282128]; ICAM1 [PMID 11401521, 19417127]; IL10 [PMID 32917723]; IL1R1 [PMID 16197558]; IL6ST [PMID 16197558]; ITGB5 [PMID 16197558]; ITIH3 [PMID 16197558]; JAG1 [PMID 16197558]; LGALS3 [PMID 16197558]; LIPC [PMID 16197558]; LMCD1 [PMID 16197558]; LOX [PMID 16197558].
PPARG controls expression of LPCAT1 [PMID 16197558]; LPCAT3 [PMID 16197558]; MAGED4 [PMID 16197558]; MAGED4B [PMID 16197558]; MAP4K3 [PMID 16197558]; MAPK14 [PMID 16197558]; MKI67 [PMID 16197558]; MMP9 [PMID 28416457]; MPC1 [PMID 16197558]; MPZL2 [PMID 16197558]; MTMR4 [PMID 16197558]; NDRG2 [PMID 16197558]; NFE2L2 [PMID 34699766]; NFKBIA [PMID 22124178]; NOS2 [PMID 32917723]; NPC1 [PMID 16197558]; NQO1 [PMID 34699766]; NR1H3 [PMID 12595494, 15037193, 16197558, 19797938, 31778932]; NREP [PMID 16197558]; OAS1 [PMID 16197558]; OPTN [PMID 16197558]; OSMR [PMID 16197558]; PALM2AKAP2 [PMID 16197558]; PCK1 [PMID 10913147, 11779849, 12754525, 16197558, 16380219, 17684114]; PCSK9.
PPARG controls expression of PDGFB [PMID 32917723]; PDZK1 [PMID 16197558]; PGR [PMID 35588983]; PHKA2 [PMID 16197558]; PHLPP1 [PMID 16197558]; PIM1 [PMID 16197558]; PLA2G2A [PMID 16197558]; PLAC8 [PMID 16197558]; PLCXD1 [PMID 16197558]; PLIN2 [PMID 16197558, 32649966]; PLSCR4 [PMID 16197558]; PMM1 [PMID 16197558]; PNRC1 [PMID 16197558]; POR [PMID 16197558]; PRKCD [PMID 16197558]; PRODH [PMID 22108328]; PSD4 [PMID 16197558]; PTEN [PMID 16425225]; PTGS2 [PMID 11840453]; PTMA [PMID 35734227]; RARB [PMID 12839938]; RBMS1 [PMID 16197558]; RDH10; RETSAT [PMID 16197558]; RNASE4 [PMID 16197558].
PPARG controls expression of RNF10 [PMID 16197558]; RNF128 [PMID 16197558]; RPS6KC1 [PMID 16197558]; S100P [PMID 16197558]; SAT1 [PMID 14506281]; SEC23A [PMID 16197558]; SEMA3G [PMID 16197558]; SEPTIN10 [PMID 16197558]; SERPINE1 [PMID 16197558]; SLC30A10 [PMID 16197558]; SLC4A7 [PMID 16197558]; SLC50A1 [PMID 16197558]; SNRK [PMID 16197558]; SORL1 [PMID 16197558]; SOWAHC [PMID 16197558]; SPP1 [PMID 11426586]; SQSTM1 [PMID 16197558]; SREBF2 [PMID 16946405]; STBD1 [PMID 16197558]; STX7 [PMID 16197558]; SUN2 [PMID 16197558]; TBC1D4 [PMID 16197558]; TBXA2R [PMID 16499875]; TCAF1 [PMID 16197558]; TFF1 [PMID 35588983].
PPARG controls expression of TGFB1 [PMID 32917723]; TGIF1 [PMID 16197558]; TIMP1 [PMID 28416457]; TIMP3 [PMID 16197558]; TMBIM1 [PMID 16197558]; TMEM53 [PMID 16197558]; TNF [PMID 22124178, 32917723, 34699766]; TNS1 [PMID 16197558]; TPM3 [PMID 19369484]; TRAF3IP2 [PMID 16197558]; UGT1A6 [PMID 16197558]; UGT1A9 [PMID 16197558]; VEGFA [PMID 15705899, 16197558, 34499403]; VIM [PMID 34995009]; VNN1 [PMID 16197558]; ZNF185 [PMID 16197558].
PPARG controls production of ATP [PMID 26670611]; all-trans-retinoic acid; cholesterol [PMID 12044893, 16946405, 20372816]; lipid [PMID 20079722]; nitric oxide [PMID 16527820]; reactive oxygen species [PMID 22108328].
PPARG has its expression controlled by ALKBH5 [PMID 34995009]; ALOX15 [PMID 20649594]; ATG7 [PMID 30208301]; BMP4 [PMID 35267148]; CASP3 [PMID 16945329]; CD36 [PMID 34599948]; EGR1 [PMID 18485432]; FGF10 [PMID 35267148]; FGF7 [PMID 35267148]; HCAR2 [PMID 16386710]; HNF1B [PMID 32623698]; IFNG [PMID 27818126]; IL1A [PMID 27818126]; IL1B [PMID 32613381]; INS [PMID 17290005, 20206132, 22298784, 25932594, 26200599, 27003841 and 13 more]; KEAP1 [PMID 22684020]; MAP2K1 [PMID 16945329]; MAPK1 [PMID 18485432]; MAPK3 [PMID 18485432]; MIR27B [PMID 30690568]; NFATC4 [PMID 34192554]; NFE2L2 [PMID 22684020]; NOG [PMID 27188386]; NR1I2 [PMID 22790967]; PER1 [PMID 24144995].
PPARG has its expression controlled by PPARGC1A [PMID 26141122]; PRKAA1 [PMID 27688165]; RXRA [PMID 16213464]; SREBF1 [PMID 9065481, 11872672, 17011499, 19843474, 21425435, 23239344 and 1 more]; TF [PMID 33476690]; TGFB1 [PMID 9065481, 11872672, 17011499, 19843474, 20206132, 21425435 and 1 more]; TNF [PMID 27818126, 32613381].
PPARG has its state changed by ABL1 [PMID 17030193, 25368164]; AKR1C3 [PMID 11343236, 12065618, 12595494, 15491415, 17215434, 20036328]; ALDH1A1 [PMID 14506281, 27793605]; ALDH1A2 [PMID 10862743, 12547725, 14506281, 16166285, 16368932, 16818722 and 4 more]; ALDH1A3 [PMID 14506281, 16207763, 16836633, 17473173, 17526768, 18831967 and 1 more]; ALPP [PMID 1495895, 27633901]; CD36 [PMID 24998974, 33049310, 35380827, 35752307]; CYP17A1 [PMID 14522586, 15555913, 15562394, 15640159, 16030167, 21427057 and 3 more]; CYP1A1 [PMID 27137136, 33049310]; CYP1A2 [PMID 27137136, 33049310]; CYP1B1 [PMID 9168260, 11343698, 19666078, 27137136, 33049310]; CYP26A1 [PMID 14506281, 18059332]; CYP26B1 [PMID 14506281, 29379198]; CYP2A13 [PMID 27137136, 33049310]; CYP2B6 [PMID 23249762, 23398518, 25314719]; CYP2C19 [PMID 22186153, 24548679, 30085373, 33049310]; CYP2C9 [PMID 22186153, 23545481, 23843199, 30085373]; CYP3A4 [PMID 22186153, 23545481, 23843199, 24548679, 30085373, 33049310]; DIO1 [PMID 16131326, 16935842, 17105838, 21565810, 23397585, 33049310]; DIO2 [PMID 23397585, 26004626, 33049310]; DIO3 [PMID 23397585, 33049310]; ESRRG [PMID 21511917, 31912162]; FLG [PMID 16326050, 17400580, 23843199, 24155963, 24380925, 28525834 and 3 more]; GSTA1 [PMID 23650189, 33049310]; GSTA3 [PMID 18426392, 23650189, 33049310].
PPARG has its state changed by HCAR2 [PMID 14506281, 16386710]; HCAR3 [PMID 14506281, 16386710]; HMOX1 [PMID 14506281, 21660147]; HSD17B2 [PMID 16054388, 33049310]; HSD3B1 [PMID 16054388, 33049310]; LHB [PMID 19439726, 22155568, 22872763, 23152920, 23433069, 33049310]; MPO [PMID 15705899, 20939553]; PTGDS [PMID 14506281, 16386710]; PTGS1 [PMID 14506281, 16386710]; PTGS2 [PMID 15531761, 18840450]; RDH10 [PMID 14506281, 16982809]; SDR16C5 [PMID 14506281, 27793605]; SLC22A11 [PMID 16731579, 20639259, 24998974, 33049310, 35752307, 35835357]; SLC22A12 [PMID 16731579, 20639259, 24998974, 33049310, 35752307, 35835357]; SLC22A3 [PMID 15531761, 17920670]; SLC22A6 [PMID 9013583, 12388633]; SLC22A9 [PMID 9013583, 12388633]; SLCO1B1 [PMID 20176623, 23398518, 25314719]; SLCO1B3 [PMID 20176623, 23398518, 25314719]; SLCO2B1 [PMID 19285480, 20176623, 23398518, 24489787, 25314719]; TNF [PMID 16030167, 16371367, 33049310]; UGT2B15 [PMID 24155963, 33113465]; ZNF366 [PMID 20008677].